Pathway figure: Cofilin regulating the actin cytoskeleton and initiating PHEV entry
Paper: Porcine Hemagglutinating Encephalomyelitis Virus Activation of the Integrin α5β1-FAK-Cofilin Pathway Causes Cytoskeletal Rearrangement To Promote Its Invasion of N2a Cells. Xiaoling Lv, et al. J Virol. 2019 Mar 1;93(5):e01736-18. PMC6384086, F11
Text mining of the figure suggests these Homo sapiens genes: GIP, CDC42, RAC1
Text mining of the figure suggests these Mus musculus genes: Gip, Cdc42, Rac1

Caption: Model of cofilin regulating the actin cytoskeleton and initiating PHEV entry. In early stages of infection, PHEV stimulates the dynamic phosphorylation of cofilin and polymerizes F-actin via the integrin α5β1-FAK-Rac1/Cdc42-PAK-LIMK signaling pathway.
